Motor and multisensory integration in the vestibular nuclei
Vestibular processing during natural self-motion: implications for perception and action. Kathleen Cullen. Nat Rev Neurosci. 2019 Jun;20(6):346-363. PMC6611162, F2

Whereas vestibular afferents encode head movements regardless of the behavioral goal, the responses of central neurons mediating the vestibulo-ocular reflex (VOR) and of those projecting to vestibulo-spinal (ascending) pathways are differentially modulated by extravestibular information. a| The schematic illustrates the pathway that mediates the VOR reflex, which acts to stablize gaze in response to head motion. When the goal of the head movement is to voluntarily redirect gaze, the responses of central VOR neurons are suppressed. Specifically, the responses of the position-vestibular-pause (PVP) neurons that mediate the intermediate link in the VOR pathway are strongly inhibited by input from the premotor saccadic pathway that drives gaze shifts via its direct projections to extraocular motoneurons. This inhibition is denoted on the schematic as a ‘gate’ that closes when the goal is to voluntarily redirect (rather than stabilize) gaze. Inset illustrates the reduced the firing rate of a PVP neuron during a voluntary gaze shift relative to a firing rate prediction based on its sensitivity to the same type of head motion during the VOR The inhibitory saccadic drive can be accounted for by known brainstem mechanisms. Specifically, burst neurons in the brainstem paramedian pontine reticular formation generate a burst of spikes to drive horizontal saccadic eye movements, and send direct inhibitory projections to the vestibular nuclei, ,b| The schematic illustrates the vestibulo-spinal pathways that mediate postural stabilization through the vestibulo-spinal reflex (VSR), self-motion perception and navigation. Within this pathway, vestibular-only (VO) neurons respond to passive head motion. However, when the behavioral goal is to generate active head motion, the responses of central VO neurons are suppressed. Specifically, VO neurons receive a strong inhibitory cancellation signal when there is a match between the expected sensory consequence of the neck motor command and the actual neck proprioceptive feedback. Such a match functions to cancel vestibular reafference and suppress VO neuron responses ,,. Inset illustrates the firing rate response of a VO neuron during combined active and passive head motion. In this condition, monkeys generated active head-on-body movements (red arrow) while being passively rotated by the vestibular turntable (blue arrow), such that head motion is the sum of the passive sinusoidal stimulus and the monkey’s active head movement. The inset illustrates the selective cancellation of the VO neuron’s response to the active component of the head motion. Specifically, the neuron responds to the passive sinusoidal component of head motion stimulus (superimposed blue trace), but is unresponsive to the active component of head motion. The dashed red trace shows the firing rate prediction based on total head motion. c| Schematic illustrating the generation of the reafference cancellation signal that suppresses VO neuron activity in the cerebellum. During active movement, the brain computes an internal (forward) model of the expected sensory consequences of a motor command. This estimate is compared with the actual sensory inflow to compute the sensory prediction error (SPE). When there is match between expected and actual sensory inflow (that is, SPE= 0), vestibular reafference is suppressed,,. Inset in part a is adapted, with permission from REF . Inset in part b is adapted, with permission from REF .
